Increase, Papillomas/carcinomas (squamous cells)
Key event 779, AOP-Wiki

Level of organisation: Cellular
Cell type: squamous epithelial cell
Component: object papilloma (D010212), action increased
Component: object Carcinoma (D002277), action increased
Upstream events: Increase, Regenerative cell proliferation (corneal cells); Increase, Hyperplasia (forestomach epithelial cells)

Part of:
- HPPD inhibition leading to corneal papillomas and carcinomas (in rat) (AOP 114, as adverse outcome)
- Epithelial cytotoxicity leading to forestomach tumors (in mouse and rat) (AOP 115, as adverse outcome)